Organism: Shewanella baltica (strain OS155 / ATCC BAA-1091)

Member: 2-dehydro-3-deoxyphosphooctonate aldolase, gene kdsA (Sbal_0703), UniProt A3D0G8, EC 2.5.1.55
  D-arabinose 5-phosphate + phosphoenolpyruvate + H2O = 3-deoxy-alpha-D-manno-2-octulosonate-8-phosphate + phosphate [RHEA:14053]
  Location: Cytoplasm
  Evidence for the pathway: by sequence model
Member: 8-amino-3,8-dideoxy-manno-octulosonate cytidylyltransferase, gene kdsB (Sbal_2375), UniProt A3D555, EC 2.7.7.90
  8-amino-3,8-dideoxy-alpha-D-manno-octulosonate + CTP = CMP-8-amino-3,8-dideoxy-alpha-D-manno-oct-2-ulosonate + diphosphate [RHEA:49284]
  Location: Cytoplasm
  Evidence for the pathway: by sequence model

Pathway: lipopolysaccharide biosynthesis (bacterial outer membrane biogenesis) in Shewanella baltica (strain OS155 / ATCC BAA-1091).
